MNXR118401: reaction in the MetaNetX namespace

Reaction: S-adenosyl-L-homocysteine (MNXM1102167) + 7,4'-dimethylmyricetin (MNXM62819) = S-adenosyl-L-methionine (MNXM1363767) + 7-O-methylmyricetin (MNXM52979)
Mass and charge balanced.
Compounds:
- S-adenosyl-L-homocysteine (MNXM1102167; chebi:57856), C14H20N6O5S, charge 0, SMILES NC1=NC=NC2=C1N=CN2[C@@H]1O[C@H](CSCC[C@H]([NH3+])C(=O)[O-])[C@@H](O)[C@H]1O
- 7,4'-dimethylmyricetin (MNXM62819; metacycM:CPD-14934), C17H14O8, charge 0, SMILES COC1=CC2=C(C(=O)C(O)=C(C3=CC(O)=C(OC)C(O)=C3)O2)C(O)=C1
- S-adenosyl-L-methionine (MNXM1363767; chebi:59789), C15H23N6O5S, charge 1, SMILES C[S+](CC[C@H]([NH3+])C(=O)[O-])C[C@H]1O[C@@H](N2C=NC3=C2N=CN=C3N)[C@H](O)[C@@H]1O
- 7-O-methylmyricetin (MNXM52979; chebi:194065), C16H11O8, charge -1, SMILES COC1=CC2=C(C(=O)C(O)=C(C3=CC(O)=C(O)C(O)=C3)O2)C([O-])=C1
EC numbers: 2.1.1

The same reaction in each source database:
- MetaCyc RXN-13911: S-adenosyl-L-methionine + 7-O-methylmyricetin => 7,4'-dimethylmyricetin + S-adenosyl-L-homocysteine + H+
- ModelSEED rxn42305: S-Adenosyl-L-methionine + 7-O-methylmyricetin = S-Adenosyl-homocysteine + 7,4'-dimethylmyricetin
